Organism: Acinetobacter baumannii (strain AB307-0294)

Member: 2-dehydro-3-deoxyphosphooctonate aldolase, gene kdsA (ABBFA_001556), UniProt B7H226, EC 2.5.1.55
  D-arabinose 5-phosphate + phosphoenolpyruvate + H2O = 3-deoxy-alpha-D-manno-2-octulosonate-8-phosphate + phosphate [RHEA:14053]
  Location: Cytoplasm
  Evidence for the pathway: by sequence model
Member: 3-deoxy-manno-octulosonate cytidylyltransferase, gene kdsB (ABBFA_001919), UniProt B7H3M4, EC 2.7.7.38
  3-deoxy-alpha-D-manno-oct-2-ulosonate + CTP = CMP-3-deoxy-beta-D-manno-octulosonate + diphosphate [RHEA:23448]
  Location: Cytoplasm
  Evidence for the pathway: by sequence model

Pathway: lipopolysaccharide biosynthesis (bacterial outer membrane biogenesis) in Acinetobacter baumannii (strain AB307-0294).
